CTNNBIP1 (catenin, beta interacting protein 1)
Signalling relations curated in SPIKE. Organism: Homo sapiens.

- Downstream: CTNNBIP1 inhibits (-) CTNNB1 by physical interaction. Extracted automatically from Kegg XML filespath:hsa04310 [Daniels 2002, PMID 12408825] [Tago 2000, PMID 10898789]
- Interacts with: NACA4P (Y2H) [PMID 17145710, 17353931]; GOT2 (IP) [PMID 17353931]; GLB1 (Y2H) [PMID 17145710, 17353931]; BEND5 (Y2H) [PMID 16189514, 17145710]; CASP4 (Y2H) [PMID 17145710, 17353931]; PNMA2 (Y2H) [PMID 17145710, 17353931]; CTNNB1 (Y2H) [PMID 10898789, 12408824, 15893313, 17145710, 17353931]; APC (Y2H) [PMID 17145710]; RPA3 (Y2H) [PMID 17145710, 17353931]; CPVL (IP) [PMID 17353931]; CTSA (Y2H) [PMID 17145710, 17353931]; PPP2R1A (Y2H) [PMID 17145710, 17353931]; VHLL (IP) [PMID 17353931]; JUP (IP) [PMID 16189514, 17353931]